# ModE regulon

Organism: Pasteurella multocida subsp. multocida str. Pm70
Source: RegPrecise 3
Regulator type: Transcription factor
Regulation mode: repressor (activator)
Size: 12 genes in 4 operons
Method: comparative genomics reconstruction; positions are relative to the first gene's start codon

Regulated operons:
Operon ybgI
  Site: ACCATTATATAATAAAGTATATAATGAG at -190 (score 5.9)
  ybgI (PM0183): Conserved metal-binding protein
Operon moaA-moaC-moaD-moaE
  Site: AACGCTATATATTTTGTTATATAATTGA at -266 (score 6.7)
  moaA (PM0625): Molybdenum cofactor biosynthesis protein A
  moaC (PM0624): Molybdenum cofactor biosynthesis protein C
  moaD (PM0623): Molybdopterin synthase sulfur carrier subunit
  moaE (PM0622): Molybdopterin synthase catalytic subunit
Operon momA-momB-momC-momD
  Site: TTCGATATATTACATTTTATATAATGAT at -68 (score 6.3)
  momA (PM1108): Predicted ABC transporter, substrate-binding protein
  momB (PM1109): Predicted ABC transporter, permease protein
  momC (PM1110): Predicted ABC transporter, ATP-binding protein
  momD (PM1111): Predicted pyrophosphorylase
Operon modA-modB-modC
  Site: AACATTGTATAATTTTTTATATAAAGTT at -69 (score 6.7)
  modA (PM0744): Molybdate ABC transporter, substrate-binding protein
  modB (PM0743): Molybdate ABC transporter, permease protein
  modC (PM0742): Molybdate ABC transporter, ATP-binding protein

Biological process: Molybdenum homeostasis
Effector: Molybdate
Regulator family: ModE
Regulator locus tag: PM0746
Regulog: ModE - Pasteurellales
